elo-6, Protein ELO-6 (Caenorhabditis elegans)
=============================================

Lipid-related gene in the LIPID MAPS Proteome Database (LMP007869). Gene ID 177321. UniProt Q20303.

Synonyms: CELE_F41H10.8
Alternate names: Protein ELO-6
EC Number: 2.3.1.199
Catalytic Activity: A very-long-chain acyl-CoA + malonyl-CoA = CoA + a very-long-chain 3-oxoacyl-CoA + CO(2). {ECO:0000269 PubMed:15340492}.
Function: Condensing enzyme that elongates saturated and monounsaturated very long chain fatty acids (VLCFAs) and monomethyl branched-chain fatty acids (mmBCFAs). Required for the formation of isoheptadecanoate (C17iso). {ECO:0000269 PubMed:15340492}.
Pathway: Lipid metabolism; fatty acid biosynthesis. {ECO:0000269 PubMed:15340492}.
Similarity: Belongs to the ELO family. {ECO:0000305}.
Subcellular Location: Membrane {ECO:0000305}; Multi-pass membrane protein {ECO:0000305}.
Tissue Specificity: Expressed in the gut, neurons, pharynx and muscles of the vulva. {ECO:0000269 PubMed:15340492}.
Reactome pathways: Activation of gene expression by SREBF (SREBP); Fatty Acyl-CoA Biosynthesis; Regulation of cholesterol biosynthesis by SREBP (SREBF); Synthesis of very long-chain fatty acyl-CoAs
GO function: transferase activity (IEA)
GO process: fatty acid biosynthetic process (IEA)
GO component: integral component of membrane (IEA)
Domains: ELO family